1,2,5,6-dibenzanthracene
Rattus norvegicus, Comparative Toxicogenomics Database, MeSH C026486

1,2,5,6-dibenzanthracene results in increased activity of protein:
- Casp3, Casp7 (PMID 31368503)
- Ahr (PMID 25500124)
- Ar (PMID 10771140)
- Cyp1a1 (PMID 10190573)

1,2,5,6-dibenzanthracene results in decreased expression of protein:
- Cd63, Cd81 (PMID 31368503)

1,2,5,6-dibenzanthracene affects the expression of mRNA:
- Cyp1a1, Cyp1b1 (PMID 27099206)

1,2,5,6-dibenzanthracene results in increased expression of mRNA:
- Cyp1a1, Cyp1b1 (PMID 17961608)

1,2,5,6-dibenzanthracene results in increased expression of protein:
- Pdcd6ip, Tsg101 (PMID 31368503)

1,2,5,6-dibenzanthracene binds to protein:
- Ahr (PMID 3024361)

Interactions in context:
- [1,2,5,6-dibenzanthracene co-treated with dibenzo(a,l)pyrene] affects the expression of ABCD3 mRNA (PMID 18711122)
- [1,2,5,6-dibenzanthracene co-treated with fluoranthene] affects the expression of ABCD3 mRNA (PMID 18711122)
- [1,2,5,6-dibenzanthracene co-treated with dibenzo(a,l)pyrene] affects the expression of ACOX2 mRNA (PMID 18711122)
- [1,2,5,6-dibenzanthracene co-treated with fluoranthene] affects the expression of ACOX2 mRNA (PMID 18711122)
- [Benzo(a)pyrene co-treated with 1,2,5,6-dibenzanthracene] affects the expression of ACOX2 mRNA (PMID 18711122)
- 1,2,5,6-dibenzanthracene affects the reaction [Benzo(a)pyrene binds to AHR protein] (PMID 29471110)
- 1,2,5,6-dibenzanthracene binds to and results in increased activity of AHR protein (PMID 11525907, 12850102, 20634293)
- 1,2,5,6-dibenzanthracene inhibits the reaction [Tetrachlorodibenzodioxin binds to AHR protein] (PMID 3005314, 3024361)
- [1,2,5,6-dibenzanthracene co-treated with dibenzo(a,l)pyrene] affects the expression of AKR1B1 mRNA (PMID 18711122)
- [1,2,5,6-dibenzanthracene co-treated with fluoranthene] affects the expression of AKR1B1 mRNA (PMID 18711122)
- [Benzo(a)pyrene co-treated with 1,2,5,6-dibenzanthracene] affects the expression of AKR1B1 mRNA (PMID 18711122)
- [Benzo(a)pyrene co-treated with 1,2,5,6-dibenzanthracene] affects the expression of CCR2 mRNA (PMID 18711122)
- [1,2,5,6-dibenzanthracene co-treated with dibenzo(a,l)pyrene] affects the expression of CDH17 mRNA (PMID 18711122)
- [1,2,5,6-dibenzanthracene co-treated with fluoranthene] affects the expression of CDH17 mRNA (PMID 18711122)
- [1,2,5,6-dibenzanthracene co-treated with dibenzo(a,l)pyrene] affects the expression of CLDN7 mRNA (PMID 18711122)
- [1,2,5,6-dibenzanthracene co-treated with fluoranthene] affects the expression of CLDN7 mRNA (PMID 18711122)
- [Benzo(a)pyrene co-treated with 1,2,5,6-dibenzanthracene] affects the expression of CLDN7 mRNA (PMID 18711122)
- 1,2,5,6-dibenzanthracene affects the reaction [Benzo(a)pyrene affects the expression of CYP1A1 mRNA] (PMID 27099206)
- 1,2,5,6-dibenzanthracene promotes the reaction [Benzo(a)pyrene results in increased expression of CYP1A1 mRNA] (PMID 18711122)
- 1,2,5,6-dibenzanthracene promotes the reaction [dibenzo(a,l)pyrene results in increased expression of CYP1A1 mRNA] (PMID 18711122)
- 1,2,5,6-dibenzanthracene promotes the reaction [fluoranthene results in increased expression of CYP1A1 mRNA] (PMID 18711122)
- Benzo(a)pyrene promotes the reaction [1,2,5,6-dibenzanthracene results in increased expression of CYP1A1 mRNA] (PMID 18711122)
- dibenzo(a,l)pyrene promotes the reaction [1,2,5,6-dibenzanthracene results in increased expression of CYP1A1 mRNA] (PMID 18711122)
- fluoranthene promotes the reaction [1,2,5,6-dibenzanthracene results in increased expression of CYP1A1 mRNA] (PMID 18711122)
- [1,2,5,6-dibenzanthracene co-treated with dibenzo(a,l)pyrene] affects the expression of CYP1A2 mRNA (PMID 18711122)
- [1,2,5,6-dibenzanthracene co-treated with fluoranthene] affects the expression of CYP1A2 mRNA (PMID 18711122)
- [Benzo(a)pyrene co-treated with 1,2,5,6-dibenzanthracene] affects the expression of CYP1A2 mRNA (PMID 18711122)
- 1,2,5,6-dibenzanthracene affects the reaction [Benzo(a)pyrene affects the expression of CYP1B1 mRNA] (PMID 27099206)
- [1,2,5,6-dibenzanthracene co-treated with dibenzo(a,l)pyrene] affects the expression of DUSP1 mRNA (PMID 18711122)
- [1,2,5,6-dibenzanthracene co-treated with fluoranthene] affects the expression of DUSP1 mRNA (PMID 18711122)
- [Benzo(a)pyrene co-treated with 1,2,5,6-dibenzanthracene] affects the expression of DUSP1 mRNA (PMID 18711122)
- [1,2,5,6-dibenzanthracene co-treated with dibenzo(a,l)pyrene] affects the expression of EHHADH mRNA (PMID 18711122)
- [1,2,5,6-dibenzanthracene co-treated with fluoranthene] affects the expression of EHHADH mRNA (PMID 18711122)
- [Benzo(a)pyrene co-treated with 1,2,5,6-dibenzanthracene] affects the expression of EHHADH mRNA (PMID 18711122)
- [1,2,5,6-dibenzanthracene co-treated with dibenzo(a,l)pyrene] affects the expression of HSD11B1 mRNA (PMID 18711122)
- [1,2,5,6-dibenzanthracene co-treated with fluoranthene] affects the expression of HSD11B1 mRNA (PMID 18711122)
- [Benzo(a)pyrene co-treated with 1,2,5,6-dibenzanthracene] affects the expression of HSD11B1 mRNA (PMID 18711122)
- [1,2,5,6-dibenzanthracene co-treated with fluoranthene] affects the expression of ID1 mRNA (PMID 18711122)
- [Benzo(a)pyrene co-treated with 1,2,5,6-dibenzanthracene] affects the expression of ID1 mRNA (PMID 18711122)
- [1,2,5,6-dibenzanthracene co-treated with dibenzo(a,l)pyrene] affects the expression of LBP mRNA (PMID 18711122)
- [1,2,5,6-dibenzanthracene co-treated with fluoranthene] affects the expression of LBP mRNA (PMID 18711122)
- [Benzo(a)pyrene co-treated with 1,2,5,6-dibenzanthracene] affects the expression of LBP mRNA (PMID 18711122)
- [Benzo(a)pyrene co-treated with 1,2,5,6-dibenzanthracene] affects the expression of ME1 mRNA (PMID 18711122)
- [1,2,5,6-dibenzanthracene co-treated with dibenzo(a,l)pyrene] affects the expression of NQO1 mRNA (PMID 18711122)
- [1,2,5,6-dibenzanthracene co-treated with fluoranthene] affects the expression of NQO1 mRNA (PMID 18711122)
- [Benzo(a)pyrene co-treated with 1,2,5,6-dibenzanthracene] affects the expression of NQO1 mRNA (PMID 18711122)
- [1,2,5,6-dibenzanthracene co-treated with dibenzo(a,l)pyrene] affects the expression of NUP58 mRNA (PMID 18711122)
- [1,2,5,6-dibenzanthracene co-treated with fluoranthene] affects the expression of NUP58 mRNA (PMID 18711122)
- [Benzo(a)pyrene co-treated with 1,2,5,6-dibenzanthracene] affects the expression of NUP58 mRNA (PMID 18711122)
- [1,2,5,6-dibenzanthracene co-treated with dibenzo(a,l)pyrene] affects the expression of NUPR1 mRNA (PMID 18711122)
- [1,2,5,6-dibenzanthracene co-treated with fluoranthene] affects the expression of NUPR1 mRNA (PMID 18711122)
- [Benzo(a)pyrene co-treated with 1,2,5,6-dibenzanthracene] affects the expression of NUPR1 mRNA (PMID 18711122)
- [Benzo(a)pyrene co-treated with 1,2,5,6-dibenzanthracene] affects the expression of PFKFB1 mRNA (PMID 18711122)
- [1,2,5,6-dibenzanthracene co-treated with dibenzo(a,l)pyrene] affects the expression of PTGR1 mRNA (PMID 18711122)
- [1,2,5,6-dibenzanthracene co-treated with fluoranthene] affects the expression of PTGR1 mRNA (PMID 18711122)
- [Benzo(a)pyrene co-treated with 1,2,5,6-dibenzanthracene] affects the expression of PTGR1 mRNA (PMID 18711122)
- [1,2,5,6-dibenzanthracene co-treated with dibenzo(a,l)pyrene] affects the expression of RRAD mRNA (PMID 18711122)
- [1,2,5,6-dibenzanthracene co-treated with fluoranthene] affects the expression of RRAD mRNA (PMID 18711122)
- [Benzo(a)pyrene co-treated with 1,2,5,6-dibenzanthracene] affects the expression of RRAD mRNA (PMID 18711122)
- [1,2,5,6-dibenzanthracene co-treated with dibenzo(a,l)pyrene] affects the expression of SERPIND1 mRNA (PMID 18711122)
- [1,2,5,6-dibenzanthracene co-treated with fluoranthene] affects the expression of SERPIND1 mRNA (PMID 18711122)
- [Benzo(a)pyrene co-treated with 1,2,5,6-dibenzanthracene] affects the expression of SERPIND1 mRNA (PMID 18711122)
- [1,2,5,6-dibenzanthracene co-treated with dibenzo(a,l)pyrene] affects the expression of SLC16A1 mRNA (PMID 18711122)
- [1,2,5,6-dibenzanthracene co-treated with fluoranthene] affects the expression of SLC16A1 mRNA (PMID 18711122)
- [Benzo(a)pyrene co-treated with 1,2,5,6-dibenzanthracene] affects the expression of SLC16A1 mRNA (PMID 18711122)
- [Benzo(a)pyrene co-treated with 1,2,5,6-dibenzanthracene] affects the expression of SMAD3 mRNA (PMID 18711122)
- [Benzo(a)pyrene co-treated with 1,2,5,6-dibenzanthracene] affects the expression of SPP1 mRNA (PMID 18711122)
- [Benzo(a)pyrene co-treated with 1,2,5,6-dibenzanthracene] affects the expression of SPTBN2 mRNA (PMID 18711122)
- [1,2,5,6-dibenzanthracene co-treated with dibenzo(a,l)pyrene] affects the expression of TSC22D3 mRNA (PMID 18711122)
- [1,2,5,6-dibenzanthracene co-treated with fluoranthene] affects the expression of TSC22D3 mRNA (PMID 18711122)
- [Benzo(a)pyrene co-treated with 1,2,5,6-dibenzanthracene] affects the expression of TSC22D3 mRNA (PMID 18711122)
- [1,2,5,6-dibenzanthracene co-treated with dibenzo(a,l)pyrene] affects the expression of TUBB5 mRNA (PMID 18711122)
- [1,2,5,6-dibenzanthracene co-treated with fluoranthene] affects the expression of TUBB5 mRNA (PMID 18711122)
- [Benzo(a)pyrene co-treated with 1,2,5,6-dibenzanthracene] affects the expression of TUBB5 mRNA (PMID 18711122)
- [1,2,5,6-dibenzanthracene co-treated with dibenzo(a,l)pyrene] affects the expression of UGCG mRNA (PMID 18711122)
- [1,2,5,6-dibenzanthracene co-treated with fluoranthene] affects the expression of UGCG mRNA (PMID 18711122)
- [Benzo(a)pyrene co-treated with 1,2,5,6-dibenzanthracene] affects the expression of UGCG mRNA (PMID 18711122)

Effects on cell and tissue processes:
- 1,2,5,6-dibenzanthracene results in increased positive regulation of apoptotic process, in Hepatocytes (PMID 31368503)
- 2-methyl-2H-pyrazole-3-carboxylic acid (2-methyl-4-o-tolylazophenyl)amide inhibits the reaction [1,2,5,6-dibenzanthracene results in increased positive regulation of apoptotic process], in Hepatocytes (PMID 31368503)
- alpha-naphthoflavone inhibits the reaction [1,2,5,6-dibenzanthracene results in increased positive regulation of apoptotic process], in Hepatocytes (PMID 31368503)
- 1,2,5,6-dibenzanthracene results in increased positive regulation of cysteine-type endopeptidase activity involved in apoptotic process, in Hepatocytes (PMID 31368503)
- 1,2,5,6-dibenzanthracene results in increased positive regulation of exosomal secretion, in Hepatocytes (PMID 31368503)
- 2-methyl-2H-pyrazole-3-carboxylic acid (2-methyl-4-o-tolylazophenyl)amide inhibits the reaction [1,2,5,6-dibenzanthracene results in increased positive regulation of exosomal secretion], in Hepatocytes (PMID 31368503)
- alpha-naphthoflavone inhibits the reaction [1,2,5,6-dibenzanthracene results in increased positive regulation of exosomal secretion], in Hepatocytes (PMID 31368503)
- 1,2,5,6-dibenzanthracene affects regulation of cholesterol biosynthetic process, in Hepatocytes (PMID 31368503)
- 1,2,5,6-dibenzanthracene affects vesicle-mediated cholesterol transport, in Hepatocytes (PMID 31368503)
